Complex: FCP1-associated protein complex
Species: Homo sapiens
Database: CORUM
Description: The authors suggest a putative role of FCP1 CTD-phosphatase in linking the transcription elongation with the splicing process.
Functions: nucleus; DNA-templated transcription elongation
Cell line: H1299 cells
Purification: affinity chromatography technology
Reference: PMID 12560496

Subunits (7):
- POLR2B (RNA polymerase II subunit B): DNA-directed RNA polymerase II subunit RPB2
- ERH (ERH mRNA splicing and mitosis factor): Enhancer of rudimentary homolog
- GTF2F1 (general transcription factor IIF subunit 1): General transcription factor IIF subunit 1
- STK38 (serine/threonine kinase 38): Serine/threonine-protein kinase 38
- PRMT5 (protein arginine methyltransferase 5): Protein arginine N-methyltransferase 5
- CTDP1 (CTD phosphatase 1): RNA polymerase II subunit A C-terminal domain phosphatase
- WDR77 (WD repeat domain 77): Methylosome protein WDR77
